# VPS55-VPS68 sorting complex
Organism: Saccharomyces cerevisiae S288C
Complex Portal accession: CPX-1413

Appears to act with or downstream of the ESCRT (Endosomal sorting complex required for transport) machinery to regulate trafficking at endosome and may also mediate a step in the endosomal maturation process.

Gene Ontology: late endosome to vacuole transport via multivesicular body sorting pathway (GO:0032511); Vps55/Vps68 complex (GO:0034424)

Components:
1. VPS55 (Vacuolar protein sorting-associated protein 55, UniProt P47111)
2. VPS68 (Vacuolar protein sorting-associated protein 68, UniProt Q12016)

Evidence: physical interaction evidence used in manual assertion (ECO:0000353); intact:EBI-16592009